Reaction: 2-Oleoylglycerophosphocholine [side 1] = 2-Oleoylglycerophosphocholine [side 2]
Mass and charge balanced. Transport between compartments.
Compounds:
- 2-Oleoylglycerophosphocholine (MNXM1364345; chebi:168572), C26H53NO7P, charge 1, SMILES CCCCCCCC/C=C\CCCCCCCC(=O)OC(CO)COP(=O)(O)OCC[N+](C)(C)C

The same reaction in each source database:
- BiGG: 2-Oleoylglycerophosphocholine [model boundary] = 2-Oleoylglycerophosphocholine [extracellular]
- BiGG: 2-Oleoylglycerophosphocholine [cytosol] = 2-Oleoylglycerophosphocholine [extracellular]

Names: Exchange of 2-Oleoylglycerophosphocholine; Transport of 2-Oleoylglycerophosphocholine, Vescicular

Source identifiers: BiGG EX_pchol2ole_hs_e, BiGG PCHOL2OLE_HSt1e
MetaNetX MNXR156963
